Regulatory mechanisms of the IL-17–TRAF6 pathway
Immune Control by TRAF6-Mediated Pathways of Epithelial Cells in the EIME (Epithelial Immune Microenvironment). Teruki Dainichi, et al. Front Immunol. 2019;10:1107. PMC6532024, F6

The regulatory mechanisms of the IL-17–TRAF6 pathway. TRAF2 and TRAF5 interact with ACT1 and activate downstream MAPK signaling. The TRAF2/5 binding with ACT1 is dependent on ACT1 S311 phosphorylation by IKKε. IKKε and TBK1 can also be involved in the suppression of the association of ACT1–TRAF6 binding. Hsp90 is a chaperone protein of ACT1. The binding between Hsp90 and ACT1 is required for the IL-17 signaling and is dependent on ACT1 D19. SCFβ−TrCP E3 ubiquitin ligase complexes are involved in the K48-linked polyubiquitination and degradation of ACT1. TRAF3 is expected to inhibit IL-17 signaling by competing with ACT1 to interact with IL-17R. TRAF4 is also suggested to be a negative regulator for IL-17 signaling, probably due to the competition of TRAF4 with TRAF6 for the interaction with ACT1. Peli1 opposes to TRAF3, by promoting TRAF6-induced K63-linked ubiquitination of c-IAP, which then ubiquitinates TRAF3 with K48 linkage, resulting in TRAF3 proteasomal degradation. NDR1 interferes TRAF3–TRAF6 interaction. A20 is a negative regulator for ubiquitin signaling via dual activity: () deubiquitinase activity to K63-linked chains and () K48-linked ubiquitinase activity mediating proteasomal degradation of substrate signaling molecules. ABIN1 promotes A20 activity. CYLD and USP25 are other deubiquitinases. C/EBP has both stimulatory and regulatory roles in the transcription of IL-17-response genes. ABIN1, A20 binding and inhibitor of NF-κB-1; ACT1, NF-κB activator 1; BCL10, B-cell lymphoma/leukemia 10; CARD, caspase recruitment domain-containing protein; C/EBP, CCAAT/enhancer binding protein; Hsp, heat shock protein; IKK, IκB kinase; MALT1, mucosa associated lymphoid tissue lymphoma translocation gene 1; NDR1, Nuclear Dbf2-related kinase 1; NEMO, NF-κB essential modulator; NF-κB, nuclear factor κB; SCFβ−TrCP, Skp1-cullin-1-F-box protein β-transducin repeat-containing protein; TAB, TAK1 binding protein; TAK1, transforming growth factor-β-activated kinase 1; TBK1, TANK-binding kinase 1; TRAF, tumor necrosis factor receptor associated factor; USP25, ubiquitin-specific protease 25.

Possible Homo sapiens genes, matched automatically to the figure's text: CARD14, TRAF2, TRAF5, BCL10, MALT1, TBK1, CYLD, TRAF6, USP25, TRAF4, TAB2, TAB3, TAB1, TRAF3, PELI1, EBP
